N-octanoyl-(2S)-hydroxyglycine = octanamide + glyoxylate
Rhea reaction RHEA:58616

Left side:
- N-octanoyl-(2S)-hydroxyglycine [N-octanoyl-(2S)-hydroxyglycinate]: CHEBI:142691; formula C10H18NO4, charge -1; SMILES CCCCCCCC(=O)N[C@@H](O)C(=O)[O-]
Right side:
- octanamide: CHEBI:142682; formula C8H17NO, charge 0; SMILES CCCCCCCC(N)=O
- glyoxylate: CHEBI:36655; formula C2HO3, charge -1; SMILES O=CC(=O)[O-]
Reaction SMILES (left to right): CCCCCCCC(=O)N[C@@H](O)C(=O)[O-]>>CCCCCCCC(N)=O.[H]C(=O)C(=O)[O-]
Status: approved, chemically balanced.

Enzymes curated in Swiss-Prot (4 proteins, 4 organisms):
- Rattus norvegicus (Rat): Pam, Peptidylglycine alpha-amidating monooxygenase (P14925; experimental; PMID:10079066)
- Bos taurus (Bovine): PAM, Peptidyl-glycine alpha-amidating monooxygenase (P10731; by similarity)
- Homo sapiens (Human): PAM, Peptidyl-glycine alpha-amidating monooxygenase (P19021; by similarity)
- Mus musculus (Mouse): Pam, Peptidyl-glycine alpha-amidating monooxygenase (P97467; by similarity)

Literature: PMID:10079066
